Kinetic measurements of one enzymatic reaction
Rattus norvegicus: enzyme, Slc38a5 (A2VCW5). Source: Evidence for allosteric regulation of pH-sensitive System A (SNAT2) and System N (SNAT5) amino acid transporter activity involving a conserved histidine residue (PMID 16629640).
  forward direction; concentration(L-Serine) 0 to 0.01 M, concentration(Na+) 0.1 M, Km(L-Serine) 0.00074 M
  forward direction; concentration(Na+) 0.1 M, concentration(L-Serine) 0 to 0.01 M, Km(L-Serine) 0.00083 M
  forward direction; rate law Michaelis-Menten; recombinant; pH 8, 22 °C; concentration(Na+) 0.1 M, Km(L-Serine) 0.00092 M, concentration(L-Serine) 0 to 0.01 M
  forward direction; inhibited by Diethyl pyrocarbonate; IC50(Diethyl pyrocarbonate) 0.0015 M, concentration(L-Serine) 0.0005 M, concentration(Diethyl pyrocarbonate) 0 to 0.005 M, concentration(Na+) 0.1 M

Reaction: Na+ + H+ + L-Serine <-> Na+ + H+ + L-Serine (SABIO-RK)